Reaction: AMP <-> AMP (SABIO-RK)

Arabidopsis thaliana: enzyme, BT1 (Q9SUV1). Source: Characterization of the Arabidopsis Brittle1 transport protein and impact of reduced activity on plant metabolism (PMID 18564385).
  AMP => AMP